Category: Primary cilium;Primary cilium transition zone
Organism: Homo sapiens
Source: HPA subcellular, additional location

Members (8):
1. EHD1, EHD2, EHD3, EHD4, GPRC5C, LZTFL1, PJA2, SPHK1